Regulator: pazopanib hydrochloride
Type: chemical
Organism: Homo sapiens
Identifier: CHEBI:71217

Targets:
1. pazopanib hydrochloride (chemical) down-regulates CSF1R by chemical inhibition. Other
2. pazopanib hydrochloride (chemical) down-regulates the activity of FGF1 by chemical inhibition. PMID 17620431
3. pazopanib hydrochloride (chemical) down-regulates the activity of FGFR3 by chemical inhibition. PMID 17620431
4. pazopanib hydrochloride (chemical) down-regulates FLT1 by chemical inhibition. Other
5. pazopanib hydrochloride (chemical) down-regulates FLT4 by chemical inhibition. Other
6. pazopanib hydrochloride (chemical) down-regulates the activity of ITK by chemical inhibition. PMID 17620431
7. pazopanib hydrochloride (chemical) down-regulates KDR by chemical inhibition. Other
8. pazopanib hydrochloride (chemical) down-regulates KIT by chemical inhibition. Other
9. pazopanib hydrochloride (chemical) down-regulates the activity of PDGFRA by chemical inhibition. PMID 17620431
10. pazopanib hydrochloride (chemical) down-regulates the activity of PDGFRB by chemical inhibition. PMID 17620431
11. pazopanib hydrochloride (chemical) down-regulates the activity of RTKs (protein family) by chemical inhibition. PMID 17620431
12. pazopanib hydrochloride (chemical) down-regulates the activity of SH2B3 by chemical inhibition. PMID 17620431